enviPath rule 1-Sulfo-2-unsubstituted aromatic + 1-unsubstituted-2-Sulfoaromatic > vic-Dihydroxyaromatic + Sulfonite: [H][c:2](:[c:11]):[c:1](:[c:10])S([#8-])(=O)=O>>[#8]-[c:1](:[c:10]):[c:2](-[#8]):[c:11]

[H][c:2](:[c:11]):[c:1](:[c:10])S([#8-])(=O)=O
[#8]-[c:1](:[c:10]):[c:2](-[#8]):[c:11]